Everolimus Combined With Gefitinib in Patients with Metastatic Castration-Resistant Prostate Cancer: Phase I/II Results and Signaling Pathway Implications
Everolimus Combined With Gefitinib in Patients with Metastatic Castration-Resistant Prostate Cancer: Phase I/II Results and Signaling Pathway Implications. Dana E. Rathkopf, et al. Cancer. ;121(21):3853-3861. PMC4618268, F1

RTK: receptor tyrosine kinase; EGFR: epidermal growth factor receptor; AR: androgen receptor. Activation of AKT and mTOR has been shown to feedback inhibit the activation, expression and signaling of a variety of RTKs, including members of the EGFR family, IGF1R, HER2/3 and others. Rapamycin-like drugs can relieve this feedback and activate RTKs, thereby attenuating the anti-tumor effect of these drugs. Inhibition of PI3K can activate AR through relief of negative feedback on RTK. Conversely, inhibition of AR activates AKT by reducing levels of the AKT phosphatase PHLPP.

Automatic matches of the figure's words to Homo sapiens gene names (unchecked): IGF1R, EGFR, AR, FKBP5
